Cltb (MGI:MGI:1921575)
GO-CAM causal activity model. Organism: Mus musculus.

Other statements:
- Cltb (located in ciliary membrane (part of pigmented ciliary epithelial cell; part of pigmented retinal epithelium)) [direct assay: PMID 20427320]
- Cltb (located in plasma membrane) [direct assay: PMID 20427320]
- Cltb (located in trans-Golgi network (part of pigmented retinal epithelium; part of pigmented ciliary epithelial cell)) [direct assay: PMID 20427320]